EC 1.14.15.25: p-cymene methyl-monooxygenase

Reaction catalysed:
- p-cymene + 2 reduced [2Fe-2S]-[ferredoxin] + O2 + 2 H(+) = 4-isopropylbenzyl alcohol + 2 oxidized [2Fe-2S]-[ferredoxin] + H2O
Other names: p-cymene methyl hydroxylase
Comments:
- The enzyme, characterized from several Pseudomonas strains, initiates p-cymene catabolism through hydroxylation of the methyl group.
- The enzyme has a distinct preference for substrates containing at least an alkyl or heteroatom substituent at the para-position of toluene.
- The electrons are provided by a reductase (EC 1.18.1.3) that transfers electrons from NADH via FAD and an [2Fe-2S] cluster.
- In Pseudomonas chlororaphis the presence of a third component of unknown function greatly increases the activity. cf. EC 1.14.15.26.
Class: Oxidoreductases (EC 1.-.-.-) > Acting on paired donors, with incorporation or reduction of molecular oxygen. The oxygen incorporated need not be derived from O2 (EC 1.14.-.-) > With reduced iron-sulfur protein as one donor, and incorporation of one atom of oxygen (EC 1.14.15.-)
Rhea reactions: p-cymene + 2 reduced [2Fe-2S]-[ferredoxin] + O2 + 2 H(+) = 4-isopropylbenzyl alcohol + 2 oxidized [2Fe-2S]-[ferredoxin] + H2O (RHEA:51604)
